Energy Metabolism in an organism that the file does not name
Subsystem of OptFlux repository model iCY1106, a genome-scale metabolic model of an organism that the file does not name. It holds 5 reactions and 4 genes.

- nicotinamide adenine dinucleotide phosphate + (s)-malate → pyruvate + carbon dioxide + NADPH in the mitochondrion. malate dehydrogenase (oxaloacetate-decarboxylating) (NADP[m] +) (EC 1.1.1.40), encoded by (MA-055-83) or (MA-213-443).
- nicotinamide adenine dinucleotide phosphate + (s)-malate → pyruvate + NADPH + carbon dioxide in the cytoplasm. malate dehydrogenase (oxaloacetate-decarboxylating) (NADP[m] +) (EC 1.1.1.40), no gene assigned.
- adenosine 5'-triphosphate + orthophosphate + pyruvate → H+ + phosphoenolpyruvate + adenosine 5'-monophosphate + diphosphate in the cytoplasm. pyruvate, water dikinase (EC 2.7.9.2), encoded by MA-090-252.
- adenosine 5'-triphosphate + water → adenosine 5'-diphosphate + orthophosphate in the cytoplasm. ATP maintenance requirement, no gene assigned.
- 2 H+ + hydrogen peroxide + 2 ferrocytochrome c → 2 water + 2 ferricytochrome c in the mitochondrion. cytochrome-c peroxidase (EC 1.11.1.5), encoded by MA-173-136.